Ortholog: gamma-glutamyl hercynylcysteine S-oxide synthase
KEGG ortholog K18912
Symbol: egtB
EC: 1.14.99.50

Reactions catalysed:
* Hercynine + gamma-L-Glutamyl-L-cysteine + Oxygen <=> gamma-L-Glutamyl-S-(hercyn-2-yl)-L-cysteine S-oxide + H2O (R11013)

Pathways:
* Histidine metabolism (map00340)
* Metabolic pathways (map01100)
* Biosynthesis of secondary metabolites (map01110)

Modules:
* Ergothioneine biosynthesis, bacteria, histidine => ergothioneine (M01062)

Functional classification:
* Enzymes > 1. Oxidoreductases > 1.14  Acting on paired donors, with incorporation or reduction of molecular oxygen > 1.14.99  Miscellaneous > 1.14.99.50  gamma-glutamyl hercynylcysteine S-oxide synthase

Genes in model organisms:
* Mycobacterium tuberculosis H37Rv: etgB

Cross-references:
* COG: COG1262

References:
* Seebeck FP. In vitro reconstitution of Mycobacterial ergothioneine biosynthesis. J Am Chem Soc 132:6632-3 (2010) doi:10.1021/ja101721e
